PKB group
Mus musculus, Phospho.ELM

Substrates and sites (8):
- Pde3b (phosphodiesterase 3B, cGMP-inhibited): S273 KVPVIRPRRRSSCVSLGESAA; PMID 10454575
- Foxo1 (forkhead box O1): T24 FEPLPRQRSCTWPLPRPEFNQ; S253 SGKSPRRRAASMDNNSKFAKS; PMID 10377430
- Bax (BCL2-associated X protein): S184 TIFVAGVLTASLTIWKKMG; PMID 14766748
- Irs1 (insulin receptor substrate 1): S302 VGLTRRSRTESITATSPASMV; PMID 11701324
- Bad (BCL2-associated agonist of cell death): S112 GAMETRSRHSSYPAGTEEDEG; S136 ELSPFRGRSRSAPPNLWAAQR; PMID 9381178, 10949026, 11983683
- Foxo4 (forkhead box O4): T32 FEPQSRPRSCTWPLPRPDLAT; S197 GGKAPRRRAASMDSSSKLLRG; PMID 14690436
- Map3k11 (mitogen-activated protein kinase kinase kinase 11): S675 PGGLSRERGESPTAPPPAQMP; PMID 12458207
- Grb10 (growth factor receptor bound protein 10): S455 PPFNAPMRSVSENSLVAMDFS; PMID 15722337
